Drug: Vilazodone hydrochloride (USAN)
KEGG drug D09699
Also called: Viibryd (TN)

## Properties
  Formula: C26H27N5O2. HCl
  Exact mass: 477.1932
  Mol weight: 477.98

## Efficacy
  Antidepressant, Serotonin antagonist and reuptake inhibitor (SARI)

## Diseases
  Major depressive disorder

## Targets
  HTR1A
  SLC6A4 (HTT)

## Pathways of the targets
  Neuroactive ligand-receptor interaction (hsa04080)
  Serotonergic synapse (hsa04726)

## Metabolism
  Enzyme: CYP3A4; CYP2D6, CYP2C19

## Interactions
  Drug interaction

## Class
  Metabolizing enzyme substrate
  DG01639  CYP2C19 substrate
  DG01644  CYP2D6 substrate
  DG01633  CYP3A/CYP3A4 substrate
  DG02913  CYP3A4 substrate

## Classification
  Anatomical Therapeutic Chemical (ATC) classification > N NERVOUS SYSTEM > N06 PSYCHOANALEPTICS > N06A ANTIDEPRESSANTS > N06AX Other antidepressants > N06AX24 Vilazodone
  USP drug classification > Antidepressants > SSRIs/SNRIs (Selective Serotonin Reuptake Inhibitors/Serotonin and Norepinephrine Reuptake Inhibitors) > Vilazodone
  Drug groups > Metabolizing enzyme substrate > DG01639  CYP2C19 substrate > DG00964  Vilazodone
  Drug groups > Metabolizing enzyme substrate > DG01644  CYP2D6 substrate > DG00964  Vilazodone
  Drug groups > Metabolizing enzyme substrate > DG01633  CYP3A/CYP3A4 substrate > DG02913  CYP3A4 substrate > DG00964  Vilazodone
  Target-based classification of drugs > G Protein-coupled receptors > Rhodopsin family > Serotonin > HTR1A
  Target-based classification of drugs > Transporters > Solute carrier family > SLC6 > SLC6A4 (HTT)
  New drug approvals in the USA [br08319.html] > New molecular entities and new therapeutic biological products
  New drug approvals in the USA, Europe and Japan [br08328.html] > Approval dates by FDA, EMA and PMDA
  Drug metabolizing enzymes and transporters [br08309.html] > Drug metabolizing enzymes

## Comment
  ATC code: N06AX24
  Chemical structure group: DG00964
  Product (DG00964): D09699<US>

## Cross-references
  CAS: 163521-08-2
  PubChem: 124490439
  LigandBox: D09699
